Classical and alternative NFKB pathways in skeletal cells
Role of NF-κB in the skeleton. Deborah Veis Novack. Cell Res. 2011 Jan;21(1):169-182. PMC3193402, F1

Classical and alternative NF-κB pathways in skeletal cells. The classical pathway is activated by many extracellular signals, and requires IKKβ and IKKγ/NEMO to phosphorylate IκBα, leading to its degradation by the proteosome. The nuclear translocation of NF-κB, predominantly p65/p50 dimers, has rapid (minutes) and transient kinetics. The effects of classical pathway activation, discussed in subsequent sections of this Review, are to increase OC survival, decrease OB maturation and function, and increase chondrocyte hypertrophy. In skeletal cells, the only established activator of the alternative NF-κB pathway is RANKL. The regulatory kinase is NIK, which activates IKKα, leading to processing of p100 to p52 via the proteosome. The nuclear translocation of RelB/p52 dimers is slow (hours) and sustained, and contributes to OC differentiation.

Text mining of the figure suggests these Homo sapiens genes: TNF, 108348016, RELB
